Organism: Homo sapiens

Receptors in cell-cell communication lists:
1. TAS2R1 (Taste receptor type 2 member 1): listed by MetaLinksDB; metabolite binding; score 907
2. TAS2R10 (Taste receptor type 2 member 10): listed by MetaLinksDB; metabolite binding; score 912
3. TAS2R13 (Taste receptor type 2 member 13): listed by MetaLinksDB; metabolite binding; score 910
4. TAS2R14 (Taste receptor type 2 member 14): listed by MetaLinksDB; metabolite binding; score 910
5. TAS2R16 (Taste receptor type 2 member 16): listed by MetaLinksDB; metabolite binding; score 900
6. TAS2R19 (Taste receptor type 2 member 19): listed by MetaLinksDB; metabolite binding; score 900
7. TAS2R20 (Taste receptor type 2 member 20): listed by MetaLinksDB; metabolite binding; score 913
8. TAS2R3 (Taste receptor type 2 member 3): listed by MetaLinksDB; metabolite binding; score 920
9. TAS2R30 (Taste receptor type 2 member 30): listed by MetaLinksDB; metabolite binding; score 911
10. TAS2R31 (Taste receptor type 2 member 31): listed by MetaLinksDB; metabolite binding; score 911
11. TAS2R38 (Taste receptor type 2 member 38): listed by MetaLinksDB; metabolite binding; score 911
12. TAS2R39 (Taste receptor type 2 member 39): listed by MetaLinksDB; metabolite binding; score 900
13. TAS2R4 (Taste receptor type 2 member 4): listed by MetaLinksDB; metabolite binding; score 909
14. TAS2R40 (Taste receptor type 2 member 40): listed by MetaLinksDB; metabolite binding; score 900
15. TAS2R41 (Taste receptor type 2 member 41): listed by MetaLinksDB; metabolite binding; score 900
16. TAS2R42 (Taste receptor type 2 member 42): listed by MetaLinksDB; metabolite binding; score 900
17. TAS2R43 (Taste receptor type 2 member 43): listed by MetaLinksDB; metabolite binding; score 911
18. TAS2R46 (Taste receptor type 2 member 46): listed by MetaLinksDB; metabolite binding; score 911
19. TAS2R5 (Taste receptor type 2 member 5): listed by MetaLinksDB; metabolite binding; score 900
20. TAS2R50 (Taste receptor type 2 member 50): listed by MetaLinksDB; metabolite binding; score 900
21. TAS2R60 (Taste receptor type 2 member 60): listed by MetaLinksDB; metabolite binding; score 900
22. TAS2R7 (Taste receptor type 2 member 7): listed by MetaLinksDB; metabolite binding; score 918
23. TAS2R8 (Taste receptor type 2 member 8): listed by MetaLinksDB; metabolite binding; score 907
24. TAS2R9 (Taste receptor type 2 member 9): listed by MetaLinksDB; metabolite binding; score 910

Ligand: Amygdalin